# 3alpha-Hydroxy-5beta-pregn-16-ene-11,20-dione 3-acetate
KEGG compound C15333

[Properties]
Formula: C23H32O4
Exact mass: 372.2301
Mol weight: 372.4978

[Cross-references]
CAS: 4970-39-2
PubChem: 17396330
ChEBI: 79835
NIKKAJI: J203.211B
